OptFlux repository model iCyh755: Pyrimidine metabolism
Organism: an organism that the file does not name
58 reactions and 33 genes.
The model file names no subsystems; reactions are grouped by the subsystem or pathway that their identifiers have in BiGG, VMH, KEGG or MetaCyc, so a group may be only a fragment of its pathway.

1. ATP:nucleoside-diphosphate phosphatransferase, EC 2.7.4.6
   ATP + UDP <=> ADP + UTP  (cytosol)
   Genes: Cyan8802_2250

2. UTP:ammonia ligase(ADP-forming), EC 6.3.4.2
   NH3 + ATP + UTP => 2 H+ + ADP + Phosphate + CTP  (cytosol)
   Genes: Cyan8802_0563

3. CTP phosphohydrolase, EC 3.6.1.15
   H2O + CTP => H+ + Phosphate + CDP  (cytosol)
   Genes: Cyan8802_1396

4. ATP:CMP phosphotransferase, EC 2.7.4.14
   ATP + CMP <=> ADP + CDP  (cytosol)
   Genes: Cyan8802_1109

5. ATP:nucleoside-diphosphate phosphatransferase, EC 2.7.4.6
   ATP + CDP <=> ADP + CTP  (cytosol)
   Genes: Cyan8802_2250

6. CTP pyrophosphohydrolase, EC 3.6.1.-, 3.6.1.65, 3.6.1.8
   H2O + CTP => H+ + PPi + CMP  (cytosol)
   Genes: Cyan8802_0194

7. CTP aminohydrolase, EC 3.5.4.13
   H2O + H+ + CTP => NH3 + UTP  (cytosol)
   Genes: Cyan8802_1273

8. UTP:ammonia ligase(ADP-forming), EC 6.3.4.2
   H2O + ATP + L-Glutamine + UTP => L-Glutamate + 2 H+ + ADP + Phosphate + CTP  (cytosol)
   Genes: Cyan8802_0563

9. Uridine triphosphate pyrophosphohydrolase, EC 3.6.1.19
   H2O + UTP => H+ + PPi + UMP  (cytosol)
   Genes: Cyan8802_0194

10. ATP:nucleoside-phosphate phosphotransferase, EC 2.7.4.14, 2.7.4.22
   ATP + UMP <=> ADP + UDP  (cytosol)
   Genes: Cyan8802_3547 or Cyan8802_1109

11. 5'-nucleotidase (UMP), EC 3.1.3.5
   H2O + UMP => H+ + Phosphate + Uridine  (cytosol)
   Genes: Cyan8802_0854

12. dUTP:uridine 5'-phosphotransferase, EC 2.7.1.48
   Uridine + dUTP => UMP + dUDP  (cytosol)
   Genes: Cyan8802_0478

13. ATP:dTMP phosphotransferase, EC 2.7.4.4
   ATP + dUMP <=> ADP + dUDP  (cytosol)
   Genes: Cyan8802_1281

14. ATP:nucleoside-diphosphate phosphatransferase, EC 2.7.4.6
   ATP + dUDP <=> ADP + dUTP  (cytosol)
   Genes: Cyan8802_2250

15. dUTP nucleotidohydrolase, EC 3.6.1.23
   H2O + dUTP => H+ + PPi + dUMP  (cytosol)
   Genes: Cyan8802_1274 or Cyan8802_0194

16. 5,10-Methylenetetrahydrofolate:dUMP C-methyltransferase, EC 2.1.1.45
   5-10-Methylenetetrahydrofolate + dUMP => Dihydrofolate + dTMP  (cytosol)
   Genes: Cyan8802_1276

17. 5'-nucleotidase (dTMP), EC 3.1.3.5
   H2O + dTMP => H+ + Phosphate + Thymidine  (cytosol)
   Genes: Cyan8802_0854

18. ATP:dTMP phosphotransferase, EC 2.7.4.9
   ATP + dTMP <=> ADP + dTDP  (cytosol)
   Genes: Cyan8802_1281

19. ATP:nucleoside-diphosphate phosphatransferase, EC 2.7.4.6
   ATP + dTDP <=> ADP + TTP  (cytosol)
   Genes: Cyan8802_2250

20. dTTP:cytidine 5'-phosphotransferase, EC 2.7.1.48
   TTP + Cytidine => CMP + dTDP  (cytosol)
   Genes: Cyan8802_0478

21. dTTP:uridine 5'-phosphotransferase, EC 2.7.1.48
   TTP + Uridine => UMP + dTDP  (cytosol)
   Genes: Cyan8802_0478

22. 5'-nucleotidase (dUMP), EC 3.1.3.5
   H2O + dUMP => H+ + Phosphate + Deoxyuridine  (cytosol)
   Genes: Cyan8802_0854

23. dUTP:cytidine 5'-phosphotransferase, EC 2.7.1.48
   Cytidine + dUTP => CMP + dUDP  (cytosol)
   Genes: Cyan8802_0478

24. dCTP:uridine 5'-phosphotransferase, EC 2.7.1.48
   Uridine + dCTP => UMP + dCDP  (cytosol)
   Genes: Cyan8802_0478

25. ATP:CMP phosphotransferase, EC 2.7.4.14
   ATP + dCMP <=> ADP + dCDP  (cytosol)
   Genes: Cyan8802_1109

26. ATP:nucleoside-diphosphate phosphatransferase, EC 2.7.4.6
   ATP + dCDP <=> ADP + dCTP  (cytosol)
   Genes: Cyan8802_2250

27. dCTP nucleotidohydrolase, EC 3.6.1.12
   H2O + dCTP => H+ + PPi + dCMP  (cytosol)
   Genes: Cyan8802_0194

28. dCMP aminohydrolase, EC 3.5.4.12
   H2O + H+ + dCMP => NH3 + dUMP  (cytosol)
   Genes: Cyan8802_1272

29. 5'-nucleotidase (dCMP), EC 3.1.3.5
   H2O + dCMP => H+ + Phosphate + Deoxycytidine  (cytosol)
   Genes: Cyan8802_0854

30. dCTP:cytidine 5'-phosphotransferase, EC 2.7.1.48
   Cytidine + dCTP => CMP + dCDP  (cytosol)
   Genes: Cyan8802_0478

31. dCTP aminohydrolase, EC 3.5.4.13
   H2O + H+ + dCTP => NH3 + dUTP  (cytosol)
   Genes: Cyan8802_1273

32. dGTP:uridine 5'-phosphotransferase, EC 2.7.1.48
   Uridine + dGTP => UMP + dGDP  (cytosol)
   Genes: Cyan8802_0478

33. dATP:uridine 5'-phosphotransferase, EC 2.7.1.48
   Uridine + dATP => UMP + dADP  (cytosol)
   Genes: Cyan8802_0478

34. ITP:uridine 5'-phosphotransferase, EC 2.7.1.48
   Uridine + ITP => UMP + IDP  (cytosol)
   Genes: Cyan8802_0478

35. UTP:uridine 5'-phosphotransferase, EC 2.7.1.48
   UTP + Uridine => UDP + UMP  (cytosol)
   Genes: Cyan8802_0478

36. GTP:uridine 5'-phosphotransferase, EC 2.7.1.48
   GTP + Uridine => GDP + UMP  (cytosol)
   Genes: Cyan8802_0478

37. ATP:uridine 5'-phosphotransferase, EC 2.7.1.48
   ATP + Uridine => ADP + UMP  (cytosol)
   Genes: Cyan8802_0478

38. UTP:cytidine 5'-phosphotransferase, EC 2.7.1.48
   UTP + Cytidine => UDP + CMP  (cytosol)
   Genes: Cyan8802_0478

39. 2'-Deoxycytidine diphosphate:oxidized-thioredoxin 2'-oxidoreductase, EC 1.17.4.1
   trdrd + CDP => H2O + trdox + dCDP  (cytosol)
   Genes: Cyan8802_4359 and Cyan8802_4366

40. TRDR, EC 1.8.1.9
   H+ + NADPH + trdox => NADP + trdrd  (cytosol)
   Genes: Cyan8802_2394

41. 2'-Deoxyuridine 5'-diphosphate:oxidized-thioredoxin, EC 1.17.4.1
   UDP + trdrd => H2O + trdox + dUDP  (cytosol)
   Genes: Cyan8802_4359 and Cyan8802_4366

42. 5'-nucleotidase (CMP), EC 3.1.3.5
   H2O + CMP => H+ + Phosphate + Cytidine  (cytosol)
   Genes: Cyan8802_0854

43. dGTP:cytidine 5'-phosphotransferase, EC 2.7.1.48
   Cytidine + dGTP => CMP + dGDP  (cytosol)
   Genes: Cyan8802_0478

44. dATP:cytidine 5'-phosphotransferase, EC 2.7.1.48
   Cytidine + dATP => CMP + dADP  (cytosol)
   Genes: Cyan8802_0478

45. ITP:cytidine 5'-phosphotransferase, EC 2.7.1.48
   Cytidine + ITP => CMP + IDP  (cytosol)
   Genes: Cyan8802_0478

46. GTP:cytidine 5'-phosphotransferase, EC 2.7.1.48
   GTP + Cytidine => GDP + CMP  (cytosol)
   Genes: Cyan8802_0478

47. ATP:cytidine 5'-phosphotransferase, EC 2.7.1.48
   ATP + Cytidine => ADP + CMP  (cytosol)
   Genes: Cyan8802_0478

48. Carbon-dioxide:L-glutamine amido-ligase (ADP-forming,, EC 6.3.5.5
   H2O + 2 ATP + L-Glutamine + H2CO3 => L-Glutamate + H+ + 2 ADP + Phosphate + Carbamoylphosphate  (cytosol)
   Genes: Cyan8802_0645 and Cyan8802_0390

49. Carbamoyl-phosphate:L-aspartate carbamoyltransferase, EC 2.1.3.2
   L-Aspartate + Carbamoylphosphate => H+ + Phosphate + N-Carbamoyl-L-aspartate  (cytosol)
   Genes: Cyan8802_2958

50. (S)-Dihydroorotate amidohydrolase, EC 3.5.2.3
   H2O + S-Dihydroorotate <=> H+ + N-Carbamoyl-L-aspartate  (cytosol)
   Genes: Cyan8802_2264 or Cyan8802_4483

51. Orotidine-5'-phosphate carboxy-lyase, EC 4.1.1.23
   H+ + Orotidylic acid => CO2 + UMP  (cytosol)
   Genes: Cyan8802_3960 or Cyan8802_2347

52. 5-Methylcytosine aminohydrolase, EC 3.5.4.1
   H2O + H+ + 5-Methylcytosine <=> NH3 + Thymine  (cytosol)
   Genes: Cyan8802_0498 or Cyan8802_1979

53. (S)-Dihydroorotate:oxygen oxidoreductase, EC 1.3.3.1
   O2 + S-Dihydroorotate => H2O2 + Orotate  (cytosol)
   Genes: Cyan8802_0185 or Cyan8802_1896

54. Orotidine-5'-phosphate:pyrophosphate phosphoribosyltransferase, EC 2.4.2.10
   PPi + Orotidylic acid <=> PRPP + Orotate  (cytosol)
   Genes: Cyan8802_2347 or Cyan8802_2541

55. UMP:pyrophosphate phosphoribosyltransferase, EC 2.4.2.9
   PRPP + Uracil => PPi + UMP  (cytosol)
   Genes: (Cyan8802_0913) or (Cyan8802_0842)

56. Cytidine-5'-monophosphate phosphoribo(deoxyribo)hydrolase, EC 3.2.2.10
   H2O + CMP <=> Cytosine + ribose-5-phosphate  (cytosol)
   Genes: Cyan8802_2155

57. Uracil hydro-lyase (adding D-ribose 5-phosphate), EC 4.2.1.70
   ribose-5-phosphate + Uracil => H2O + Pseudouridine 5'-phosphate  (cytosol)
   Genes: Cyan8802_1317 or Cyan8802_0778

58. Cytosine aminohydrolase, EC 3.5.4.1
   H2O + H+ + Cytosine => NH3 + Uracil  (cytosol)
   Genes: Cyan8802_1979 or Cyan8802_0498